(R)-mevalonate biosynthesis in Haloferax volcanii (strain ATCC 29605 / DSM 3757 / JCM 8879 / NBRC 14742 / NCIMB 2012 / VKM B-1768 / DS2) (Halobacterium volcanii)

Class: Metabolic intermediate biosynthesis

Sub-pathway: (R)-mevalonate from acetyl-CoA
Step 2 of 3: Hydroxymethylglutaryl-CoA synthase, gene hmgB (HVO_2419), UniProt D4GWR6, EC 2.3.3.10
  acetoacetyl-CoA + acetyl-CoA + H2O = (3S)-3-hydroxy-3-methylglutaryl-CoA + CoA + H(+) [RHEA:10188] PMID:23794621
  Regulation: In contrast to bacterial and eukaryotic HMG-CoA synthases, is insensitive to feedback substrate inhibition by acetoacetyl-CoA. Enzymatic activity is inhibited by hymeglusin, which also blocks the propagation of H.volcanii cells in vivo, indicating the critical role that the mevalonate pathway plays in isoprenoid biosynthesis by these archaea.
  Function: Catalyzes the condensation of acetyl-CoA with acetoacetyl-CoA to form 3-hydroxy-3-methylglutaryl-CoA (HMG-CoA). Functions in the mevalonate (MVA) pathway leading to isopentenyl diphosphate (IPP), a key precursor for the biosynthesis of isoprenoid compounds such as archaeal membrane lipids.
  Evidence for the pathway: experimental (PMID:23794621)
Step 3 of 3: 3-hydroxy-3-methylglutaryl-coenzyme A reductase, gene hmgA (HVO_2583), UniProt Q59468, EC 1.1.1.34
  (R)-mevalonate + 2 NADP(+) + CoA = (3S)-3-hydroxy-3-methylglutaryl-CoA + 2 NADPH + 2 H(+) [RHEA:15989] PMID:8550415
  Regulation: Is competitively inhibited by (R)-HMG-CoA and lovastatin (formerly called mevinolin).
  Evidence for the pathway: experimental (PMID:8550415)
